MNXR183797: reaction in the MetaNetX namespace

Reaction: S-adenosyl-L-homocysteine + H(+) + (S)-2-methylscoulerine = (S)-scoulerine + S-adenosyl-L-methionine
Mass and charge balanced.
Compounds:
- S-adenosyl-L-homocysteine (MNXM1102167; chebi:57856), C14H20N6O5S, charge 0, SMILES NC1=NC=NC2=C1N=CN2[C@@H]1O[C@H](CSCC[C@H]([NH3+])C(=O)[O-])[C@@H](O)[C@H]1O
- H(+) (MNXM1; mnx:PROTON), H, charge 1, SMILES [H+]
- (S)-2-methylscoulerine (MNXM818766; metacycM:CPD-20734), C20H23NO4, charge 0, SMILES COC1=C(OC)C=C2C(=C1)CCN1CC3=C(C=CC(OC)=C3O)C[C@@H]21
- (S)-scoulerine (MNXM1302; chebi:17129), C19H21NO4, charge 0, SMILES COC1=CC2=C(C=C1O)[C@@H]1CC3=C(CN1CC2)C(O)=C(OC)C=C3
- S-adenosyl-L-methionine (MNXM1363767; chebi:59789), C15H23N6O5S, charge 1, SMILES C[S+](CC[C@H]([NH3+])C(=O)[O-])C[C@H]1O[C@@H](N2C=NC3=C2N=CN=C3N)[C@H](O)[C@@H]1O
EC numbers: 2.1.1

The same reaction in each source database:
- MetaCyc RXN-19238: S-adenosyl-L-methionine + (S)-scoulerine => S-adenosyl-L-homocysteine + (S)-2-methylscoulerine + H+
- ModelSEED rxn41001: S-Adenosyl-L-methionine + (S)-Scoulerine = S-Adenosyl-homocysteine + H+ + (S)-2-methylscoulerine
